Organism: Homo sapiens
Modification: sulfation

Substrates and sites (the sources may list a subunit or partner of the modifying enzyme):
GP1BA: Tyr292 [HPRD; PMID 7721887]; Tyr294 [HPRD; PMID 7721887]; Tyr295 [HPRD; PMID 7721887]

Enzyme: TPST1
Protein name: Protein-tyrosine sulfotransferase 1